ATR: pathway-derived functional interactions
Reactome functional interaction network. Organism: Homo sapiens.

ATR acts on [activation, catalysis] MCM2, MDM2, TP53.
ATR acts on [activation, same complex, same reaction] CDK4.
ATR acts on [activation, same complex, shared input] BARD1, BRCA1, FAAP100, FANCA, FANCB, FANCC, FANCD2, FANCE, FANCF, FANCG, FANCI, FANCL, NBN, RBBP8, RPA1, UBE2T.
ATR acts on [activation, shared input] BRCA2.
ATR acts on [activation] CDKN2D, HES1, JAK2.
ATR acts on [catalysis, same complex, shared input] CDC6, CHEK1, CLSPN, H2AX, H3-4, H4C1, RAD21, REC8, SMC1A, SMC1B, SMC3, STAG1, STAG2, STAG3, SYCP2, SYCP3.
ATR acts on [catalysis] CCAR2, CDC45, CDC7, CHEK2, DBF4, MCM10, MCM3, MCM4, MCM5, MCM6, MCM7, MCM8, ORC1, ORC2, ORC3, ORC4, ORC5, ORC6.
ATR acts on and is acted on by [activation, catalysis] CDK2.
ATR acts on and is acted on by [activation, same complex, shared input] HUS1, RAD1, RAD17, RAD9A.
ATR is acted on by [activation] CCNA2, YWHAZ.
ATR is acted on by [catalysis] ERCC1, ERCC4.
ATR is functionally linked, without direction, to [same complex, shared input] ATM, BLM, BRIP1, CENPS, CENPX, CEP164, DNA2, EXO1, FAAP20, FAAP24, FANCM, KAT5, MRE11, RAD50, RAD51, RAD52, RAD9B, RFC2, RFC3, RFC4, RFC5, RHNO1, RMI1, RMI2, RPA2, RPA3, SMARCAL1, TIMELESS, TIPIN, TOP3A, TOPBP1, WRN.
ATR is functionally linked, without direction, to [same complex] ATRIP, TREX2.
ATR is functionally linked, without direction, to [shared input] SEM1.